transcription regulation enabled by irf5 and irf7 (D. rerio)
Organism: Danio rerio
Type: Gene Ontology causal activity model
Gene products: irf5, irf7

Activities:
1. DNA-binding transcription factor activity, RNA polymerase II-specific, enabled by irf5 [PMID 20637800]
2. DNA-binding transcription factor activity, RNA polymerase II-specific, enabled by irf7 [PMID 20637800]
Other statements:
- irf5 (located in cytoplasm) [PMID 20637800]
- irf7 (located in cytoplasm) [PMID 20637800]